Mazindol
Rattus norvegicus, Comparative Toxicogenomics Database, MeSH D008454

Mazindol binds to protein:
- Slc6a3 (PMID 11719704)

Interactions in context:
- Methamphetamine inhibits the reaction [Mazindol binds to SLC6A3 protein] (PMID 9132989)
